A lipid-related gene of Macaca mulatta (LIPID MAPS Proteome Database).

Together, these records describe PLCH2, phospholipase C, eta 2 (Macaca mulatta).